# HNF4A
Type: protein
Organism: Homo sapiens
Identifier: P41235
Protein name: Hepatocyte nuclear factor 4-alpha

Curated causal relations that act on it:
p38 (protein family: MAPK13, MAPK12, MAPK11, MAPK14) up-regulates HNF4A by phosphorylation at Ser167 (VLSRQITsPVSGING).
  Evidence (PMID 16351573; Homo sapiens): Our results indicate that p38 kinase-mediated ser158 phosphorylation is essential for augmentation of the dna binding and transactivation potential of hnf4alpha

NR3C1 (Glucocorticoid receptor) increases the expression of HNF4A by transcriptional regulation.
  Evidence (PMID 17978169; Homo sapiens): Electrophoretic mobility shift, chromatin immunoprecipitation (ChIP), and streptavidin DNA binding assays revealed that DEX increased binding of HNF4alpha to the HNF4-RE and that an interaction of GR and HNF4alpha occurred at this site.

all-trans-retinoic acid (small molecule) represses the expression of HNF4A (indirect).
  Evidence (PMID 9792724; Homo sapiens): Retinoic acid mediates down-regulation of the alpha-fetoprotein gene through decreased expression of hepatocyte nuclear factors. The levels of HNF1 and HNF4 mRNA were also decreased following RA treatment.

AMPK (complex: PRKAB2, PRKAG1, PRKAA2, PRKAA1, PRKAG3, PRKAG2, PRKAB1) down-regulates the activity of HNF4A by phosphorylation at Ser303 (DPDAKGLsDPGKIKR).
  Evidence (PMID 12740371; in vitro): Here we demonstrate that AMPK directly phosphorylates HNF4alpha and represses its transcriptional activity. AMPK-mediated phosphorylation of HNF4alpha on serine 304 had a 2-fold effect, reducing the ability of the transcription factor to form homodimers and bind DNA and increasing its degradation rate in vivo.

AMPK (complex: PRKAB2, PRKAG1, PRKAA2, PRKAA1, PRKAG3, PRKAG2, PRKAB1) down-regulates HNF4A by phosphorylation at Ser303 (DPDAKGLsDPGKIKR).
  Evidence (PMID 12740371; Homo sapiens): Here we demonstrate that ampk directly phosphorylates hnf4 and represses its transcriptional activity. Ampk-mediated phosphorylation of hnf4 on serine 304 had a 2-fold effect

MAPK3 (Mitogen-activated protein kinase 3) down-regulates the activity of HNF4A by phosphorylation.
  Evidence (PMID 28196117; Homo sapiens): Activation of the ERK1/2 signalling pathway, inducing proliferation and survival, inhibits the expression of HNF4α. Here we have demonstrated that ERK1 is able to phosphorylate HNF4α at several serine and threonine residues.

PRKAA1 (5'-AMP-activated protein kinase catalytic subunit alpha-1) down-regulates the activity of HNF4A by phosphorylation at Ser303 (DPDAKGLsDPGKIKR); acting in AMPK.
  Evidence (PMID 12740371; Homo sapiens): Here we demonstrate that ampk directly phosphorylates hnf4 and represses its transcriptional activity. Ampk-mediated phosphorylation of hnf4 on serine 304 had a 2-fold effect

PRKAA2 (5'-AMP-activated protein kinase catalytic subunit alpha-2) destabilizes HNF4A by phosphorylation at Ser313 (GKIKRLRsQVQVSLE).
  Evidence (PMID 12740371; Cricetulus griseus, CHO cell): AMPK directly phosphorylates HNF4alpha and represses its transcriptional activity. AMPK-mediated phosphorylation of HNF4alpha on serine 304 had a 2-fold effect, reducing the ability of the transcription factor to form homodimers and bind DNA and increasing its degradation rate in vivo. Phosphorylation of HNF4α on Ser-304 reduces protein stability.

SRC (Proto-oncogene tyrosine-protein kinase Src) down-regulates HNF4A by phosphorylation at Tyr286 (LQIDDNEyAYLKAII), Tyr288 (IDDNEYAyLKAIIFF), Tyr23 (SAALDPAyTTLEFEN).
  Evidence (PMID 22308320; Homo sapiens): Here we show that c-src phosphorylates human hnf4_ on three tyrosines phosphomimetic mutants in the lbd decrease p1-hnf4_ protein stability, nuclear localization and transactivation function.

NR0B2 (Nuclear receptor subfamily 0 group B member 2) represses the expression of HNF4A by transcriptional regulation (indirect).
  Evidence (PMID 10594021; Homo sapiens): Here we show that shp inhibits transactivation by the orphan receptor hepatocyte nuclear factor 4 (hnf-4) and the retinoid x receptor (rxr) by at least two mechanisms shp also competes with coactivators for binding to ligand-activated rxr, and based on the ligand-dependent interaction with other nuclear receptors, it is likely that coactivator competition is a general feature of shp-mediated repression.